Organism: Homo sapiens

Complexes listed under this subunit:
1. Pregnenolone_byCYP11A1: CYP11A1, FDX1, [this subunit], FDX2 [CellChatDB, CellPhoneDB]

Subunit: FDXR